MNXR101532: Omega-3 desaturase (18:1(9Z)/16:3(7Z,10Z,13Z)) (MGDG)

Reaction: Monogalactosyldiacylglycerol (1-(9Z)-octadecenoyl,2-(7Z,10Z)-hexadecadienoyl, 18:1(9Z)/16:2(7Z,10Z)) + an oxidized ferredoxin [iron-sulfur] cluster + O2 + 4 NADPH = Monogalactosyldiacylglycerol (1-(9Z)-octadecenoyl,2-(7Z,10Z,13Z)-hexadecatrienoyl, 18:1(9Z)/16:3(7Z,10Z,13Z)) + a reduced ferredoxin [iron-sulfur] cluster + 4 NADP(+) + 2 H2O
Not balanced or not checked.
Compounds:
- Monogalactosyldiacylglycerol (1-(9Z)-octadecenoyl,2-(7Z,10Z)-hexadecadienoyl, 18:1(9Z)/16:2(7Z,10Z)) (MNXM147157; biggM:mgdg1819Z1627Z10Z)
- an oxidized ferredoxin [iron-sulfur] cluster (MNXM178; metacycM:Oxidized-ferredoxins), Fe2S2*8, charge 2, SMILES [*][*][Fe+3]1([*][*])[S-2][Fe+3]([*][*])([*][*])[S-2]1
- O2 (MNXM735438; chebi:15379), O2, charge 0, SMILES O=O
- NADPH (MNXM738702; chebi:57783), C21H26N7O17P3, charge -4, SMILES NC(=O)C1=CN([C@@H]2O[C@H](COP(=O)([O-])OP(=O)([O-])OC[C@H]3O[C@@H](N4C=NC5=C4N=CN=C5N)[C@H](OP(=O)([O-])[O-])[C@@H]3O)[C@@H](O)[C@H]2O)C=CC1
- Monogalactosyldiacylglycerol (1-(9Z)-octadecenoyl,2-(7Z,10Z,13Z)-hexadecatrienoyl, 18:1(9Z)/16:3(7Z,10Z,13Z)) (MNXM147158; biggM:mgdg1819Z1637Z10Z13Z)
- a reduced ferredoxin [iron-sulfur] cluster (MNXM169; metacycM:Reduced-ferredoxins), Fe2S2*8, charge 1, SMILES [*][*][Fe+2]1([*][*])[S-2][Fe+3]([*][*])([*][*])[S-2]1
- NADP(+) (MNXM5; chebi:58349), C21H25N7O17P3, charge -3, SMILES NC(=O)C1=CC=C[N+]([C@@H]2O[C@H](COP(=O)([O-])OP(=O)([O-])OC[C@H]3O[C@@H](N4C=NC5=C4N=CN=C5N)[C@H](OP(=O)([O-])[O-])[C@@H]3O)[C@@H](O)[C@H]2O)=C1
- H2O (WATER; mnx:WATER), H2O, charge 0, SMILES [H]O[H]

The same reaction in each source database:
- BiGG MGDGW3DS1819Z1637Z10Z13Z (Omega-3 desaturase (18:1(9Z)/16:3(7Z,10Z,13Z)) (MGDG)): Reduced ferredoxin + 2 H2O H2O + Monogalactosyldiacylglycerol (1-(9Z)-octadecenoyl,2-(7Z,10Z,13Z)-hexadecatrienoyl, 18:1(9Z)/16:3(7Z,10Z,13Z)) + 4 Nicotinamide adenine dinucleotide phosphate = Oxidized ferredoxin + Monogalactosyldiacylglycerol (1-(9Z)-octadecenoyl,2-(7Z,10Z)-hexadecadienoyl, 18:1(9Z)/16:2(7Z,10Z)) + 4 Nicotinamide adenine dinucleotide phosphate - reduced + O2 O2
- ModelSEED rxn34977 (omega-3 desaturase (18:1(9Z)/16:3(7Z,10Z,13Z)) (MGDG); R_MGDGW3DS1819Z1637Z10Z13Z): 4 NADPH + O2 + Oxidizedferredoxin + Monogalactosyldiacylglycerol (1-(9Z)-octadecenoyl,2-(7Z,10Z)-hexadecadienoyl, 18:1(9Z)/16:2(7Z,10Z)) = 2 H2O + 4 NADP + Reducedferredoxin + Monogalactosyldiacylglycerol (1-(9Z)-octadecenoyl,2-(7Z,10Z,13Z)-hexadecatrienoyl, 18:1(9Z)/16:3(7Z,10Z,13Z))
